Regulon: PhnF regulon
Organism: Burkholderia pseudomallei K96243
Source: RegPrecise 3
Regulator type: Transcription factor
Regulation mode: repressor
Size: 13 genes in 3 operons
Method: comparative genomics reconstruction; positions are relative to the first gene's start codon
Biological process: Phosphonate utilization
Regulator family: GntR/Others
Regulator locus tag: BPSL2858
Regulog: PhnF - Burkholderia

Regulated operons:
- phnG-phnH-phnI-phnJ-phnK-phnL-phnM. Site: TATAGACGTCTAGACGTTTAGA at -66 (score 6.9). Genes: phnG (BPSL2857): Methylphosphonate degradation complex, carbon-phosphorus lyase subunit PhnG; phnH (BPSL2856): Methylphosphonate degradation complex, carbon-phosphorus lyase subunit PhnH; phnI (BPSL2855): Methylphosphonate degradation complex, carbon-phosphorus lyase subunit PhnI; phnJ (BPSL2854): Methylphosphonate degradation complex, carbon-phosphorus lyase subunit PhnJ; phnK (BPSL2853): Methylphosphonate degradation complex, carbon-phosphorus lyase subunit PhnK; phnL (BPSL2852): Methylphosphonate degradation complex, carbon-phosphorus lyase subunit PhnL; phnM (BPSL2851): Alpha-D-ribose-1-methylphosphonate-5-triphosphate hydrolase.
- phnC-phnD-phnE. Sites: GAAAAACATCTAGACGTATATA at -61 (score 5.3); TCTAGACGTATATACGGATTCA at -53 (score 5.3). Genes: phnC (BPSL2850): Phosphonate ABC transporter ATP-binding protein (TC 3.A.1.9.1); phnD (BPSL2849): Phosphonate ABC transporter phosphate-binding periplasmic component (TC 3.A.1.9.1); phnE (BPSL2848): Phosphonate ABC transporter permease protein phnE (TC 3.A.1.9.1).
- phnF-rcsF-phnN. Site: TCTAAACGTCTAGACGTCTATA at -88 (score 6.9). Genes: phnF (BPSL2858): Transcriptional regulator for phosphonate utilization, GntR family; rcsF (BPSL2859): Protein RcsF involved in phosphonates utilization; phnN (BPSL2860): Ribose 1,5-bisphosphokinase activity (phosphoribosyl diphosphate forming).
